Drug: Fluvoxamine (INN)
KEGG drug D07984

## Properties
- Formula: C15H21F3N2O2
- Exact mass: 318.1555
- Mol weight: 318.33

## Efficacy
- Antidepressant, Selective serotonin reuptake inhibitor (SSRI)

## Targets
- SLC6A4 (HTT)

## Pathways of the targets
- Serotonergic synapse (hsa04726)

## Metabolism
- Enzyme: CYP2D6

## Interactions
- CYP inhibition: CYP1A2, CYP2C19; CYP2C9, CYP2D6, CYP3A4

## Class
- Neuropsychiatric agent
- DG01659  Selective serotonin reuptake inhibitor (SSRI)
- Metabolizing enzyme substrate
- DG01644  CYP2D6 substrate
- Metabolizing enzyme inhibitor
- DG01634  CYP1A2 inhibitor
- DG01643  CYP2C9 inhibitor
- DG01933  CYP2C19 inhibitor
- DG01645  CYP2D6 inhibitor
- DG02852  CYP3A/CYP3A4 inhibitor
- DG01522  CYP3A4 inhibitor

## Classification
- Anatomical Therapeutic Chemical (ATC) classification > N NERVOUS SYSTEM > N06 PSYCHOANALEPTICS > N06A ANTIDEPRESSANTS > N06AB Selective serotonin reuptake inhibitors > N06AB08 Fluvoxamine
- Drug groups > Neuropsychiatric agent > DG01659  Selective serotonin reuptake inhibitor (SSRI) > DG00946  Fluvoxamine
- Drug groups > Metabolizing enzyme substrate > DG01644  CYP2D6 substrate > DG00946  Fluvoxamine
- Drug groups > Metabolizing enzyme inhibitor > DG01634  CYP1A2 inhibitor > DG00946  Fluvoxamine
- Drug groups > Metabolizing enzyme inhibitor > DG01643  CYP2C9 inhibitor > DG00946  Fluvoxamine
- Drug groups > Metabolizing enzyme inhibitor > DG01933  CYP2C19 inhibitor > DG00946  Fluvoxamine
- Drug groups > Metabolizing enzyme inhibitor > DG01645  CYP2D6 inhibitor > DG00946  Fluvoxamine
- Drug groups > Metabolizing enzyme inhibitor > DG02852  CYP3A/CYP3A4 inhibitor > DG01522  CYP3A4 inhibitor > DG00946  Fluvoxamine
- Target-based classification of drugs > Transporters > Solute carrier family > SLC6 > SLC6A4 (HTT)
- Drug metabolizing enzymes and transporters [br08309.html] > Drug metabolizing enzymes

## Comment
- Same as: C07571
- ATC code: N06AB08
- Chemical structure group: DG00946
- Product (DG00946): D00824<JP/US>

## Cross-references
- CAS: 54739-18-3
- PubChem: 96024678
- ChEBI: 5138
- PDB-CCD: FVX[PDBj]
- LigandBox: D07984
- J-GLOBAL: J11.936I
